Reaction catalysed:
- a 5-methoxy-2-methyl-3-(all-trans-polyprenyl)benzoquinone + NADH + O2 = a 3-demethylubiquinone + NAD(+) + H2O
Rhea reactions: a 5-methoxy-2-methyl-3-(all-trans-polyprenyl)benzoquinone + NADH + O2 = a 3-demethylubiquinone + NAD(+) + H2O (RHEA:81211); 2-methoxy-5-methyl-6-all-trans-hexaprenyl-1,4-benzoquinone + NADH + O2 = 3-demethylubiquinone-6 + NAD(+) + H2O (RHEA:82851); 2-methoxy-5-methyl-6-all-trans-nonaprenyl-1,4-benzoquinone + NADH + O2 = 3-demethylubiquinone-9 + NAD(+) + H2O (RHEA:82855); 2-methoxy-5-methyl-6-all-trans-decaprenyl-1,4-benzoquinone + NADH + O2 = 3-demethylubiquinone-10 + NAD(+) + H2O (RHEA:82859)
Cofactors recorded on its proteins: Fe cation (8)
Pathways recorded on its proteins:
- Cofactor biosynthesis; ubiquinone biosynthesis (8)

Swiss-Prot proteins (8 in 8 organisms):
- Bos taurus (Bovine): COQ7 (Q2TBW2)
- Caenorhabditis elegans: clk-1 (P48376)
- Dictyostelium discoideum (Social amoeba): coq7 (Q54VB3)
- Homo sapiens (Human): COQ7 (Q99807)
- Mus musculus (Mouse): Coq7 (P97478)
- Rattus norvegicus (Rat): Coq7 (Q63619)
- Saccharomyces cerevisiae (strain ATCC 204508 / S288c) (Baker's yeast): CAT5 (P41735)
- Schizosaccharomyces pombe (strain 972 / ATCC 24843) (Fission yeast): coq7 (O74826)

This is EC 1.14.13.253, 3-demethoxyubiquinone 3-hydroxylase (NADH).
Class: Oxidoreductases (EC 1.-.-.-) > Acting on paired donors, with incorporation or reduction of molecular oxygen. The oxygen incorporated need not be derived from O2 (EC 1.14.-.-) > With NADH or NADPH as one donor, and incorporation of one atom of oxygen (EC 1.14.13.-)
Comments:
- The enzyme, found in eukaryotes, is involved in the biosynthesis of ubiquinone.
- The vertebrate enzyme has no activity with 5-methoxy-2-methyl-3-(all-trans-polyprenyl)-1,4-benzoquinol (cf. EC 1.14.99.60).
- The number of isoprenoid subunits in the side chain varies in different species. The enzyme does not have any specificity concerning the length of the polyprenyl tail, and accepts tails of various lengths with similar efficiency.
